Relations of Homo sapiens RNA5-8SN2 in Comparative Toxicogenomics Database, through Pathway Commons

RNA5-8SN2 is affected by aristolochic acid A [PMID 33212167]; doxorubicin [PMID 29803840].